A glycan

[Properties]
* Mass: 1260.2
* Composition: (Gal)3 (GalNAc)1 (GlcNAc)2 (LFuc)1

This glycan is (Gal)3 (GalNAc)1 (GlcNAc)2 (LFuc)1.
KEGG glycan G05973

[Cross-references]
* CCSD
* GlyTouCan: G89816MU
* JCGGDB: JCGG-STR012072
